Lipoprotein biosynthesis (signal peptide cleavage) in Bartonella henselae (strain ATCC 49882 / DSM 28221 / CCUG 30454 / Houston 1) (Rochalimaea henselae)

Class: Protein modification

Member: Lipoprotein signal peptidase, gene lspA (BH00100), UniProt Q6G5A2, EC 3.4.23.36
  Release of signal peptides from bacterial membrane prolipoproteins. Hydrolyzes -Xaa-Yaa-Zaa-|-(S,diacylglyceryl)Cys-, in which Xaa is hydrophobic (preferably Leu), and Yaa (Ala or Ser) and Zaa (Gly or Ala) have small, neutral side chains.
  Location: Cell inner membrane; Multi-pass membrane protein
  Evidence for the pathway: by sequence model
